MNXR171531: reaction in the MetaNetX namespace

Reaction: N-hexanoyl-sphing-4-enine-1-phosphocholine (MNXM158550) = N-(hexanoyl)-sphing-4-enine-1,3-cyclic phosphate (MNXM747391) + choline (MNXM90)
Mass and charge balanced.
Compounds:
- N-hexanoyl-sphing-4-enine-1-phosphocholine (MNXM158550; chebi:78254), C29H59N2O6P, charge 0, SMILES CCCCCCCCCCCCC/C=C/[C@@H](O)[C@H](COP(=O)([O-])OCC[N+](C)(C)C)NC(=O)CCCCC
- N-(hexanoyl)-sphing-4-enine-1,3-cyclic phosphate (MNXM747391; chebi:143883), C24H45NO5P, charge -1, SMILES CCCCCCCCCCCCC/C=C/[C@H]1OP(=O)([O-])OC[C@@H]1NC(=O)CCCCC
- choline (MNXM90; chebi:15354), C5H14NO, charge 1, SMILES C[N+](C)(C)CCO

The same reaction in each source database:
- Rhea 60620: N-hexanoyl-sphing-4-enine-1-phosphocholine = N-(hexanoyl)-sphing-4-enine-1,3-cyclic phosphate + choline
